References for The p-Aminobenzoyl-glutamate Transporter (AbgT) Family (TC 2.A.68)
============================================================

Bolla, J.R., C.C. Su, J.A. Delmar, A. Radhakrishnan, N. Kumar, T.H. Chou, F. Long, K.R. Rajashankar, and E.W. Yu. (2015). Crystal structure of the Alcanivorax borkumensis YdaH transporter reveals an unusual topology. Nat Commun 6: 6874.
Carter, E.L., L. Jager, L. Gardner, C.C. Hall, S. Willis, and J.M. Green. (2007). Escherichia coli abg genes enable uptake and cleavage of the folate catabolite p-aminobenzoyl-glutamate. J. Bacteriol. 189: 3329-3334.
Delmar, J.A. and E.W. Yu. (2015). The AbgT family: A novel class of antimetabolite transporters. Protein. Sci. [Epub: Ahead of Print]
Folster, J.P. and W.M. Shafer. (2005). Regulation of mtrF expression in Neisseria gonorrhoeae and its role in high-level antimicrobial resistance. J. Bacteriol. 187: 3713-3720.
Hussein, M.J., J.M. Green, and B.P. Nichols (1998). Characterization of mutations that allow p-aminobenzoyl-glutatmate utilization by Escherichia coli. J. Bacteriol. 180: 6260-6268.
Prakash, S., G. Cooper, S. Singhi, and M.H. Saier, Jr. (2003). The ion transporter superfamily. Biochim. Biophys. Acta. 1618: 79-92.
Rabus, R., D.L. Jack, D.J. Kelly, and M.H. Saier, Jr. (1999). TRAP transporters: an ancient family of extracytoplasmic solute-receptor-dependent secondary active transporters. Microbiology 145: 3431-3445.
Su, C.C., J.R. Bolla, N. Kumar, A. Radhakrishnan, F. Long, J.A. Delmar, T.H. Chou, K.R. Rajashankar, W.M. Shafer, and E.W. Yu. (2015). Structure and Function of Neisseria gonorrhoeae MtrF Illuminates a Class of Antimetabolite Efflux Pumps. Cell Rep 11: 61-70.
Vergara-Jaque, A., C. Fenollar-Ferrer, C. Mulligan, J.A. Mindell, and L.R. Forrest. (2015). Family resemblances: A common fold for some dimeric ion-coupled secondary transporters. J Gen Physiol 146: 423-434.